Organism: Escherichia coli K-12 MG1655
General function: cellular response to DNA damage stimulus

Gene Ontology
Function: cellular response to DNA damage stimulus

Protein: Uncharacterized protein YcgB (ycgB, b1188, UniProt P29013)